Lipid

SwissLipids category SLM:000389145.
ChEBI: CHEBI:18059
Subclasses: Sphingolipids; Glycerophospholipids; Glycerolipids; Fatty acyls and derivatives; Steroids and derivatives; Prenol Lipids
Lipid structures in the class: 2